1,2-dihexadecanoyl-sn-glycero-3-phosphocholine (cpd21748) in ModelSEED biochemistry

formula C40H80NO8P, charge 0, mass 733.0; SMILES CCCCCCCCCCCCCCCC(=O)OC[C@H](COP(=O)([O-])OCC[N+](C)(C)C)OC(=O)CCCCCCCCCCCCCCC; InChIKey KILNVBDSWZSGLL-KXQOOQHDSA-N

Synonyms: (2R)-2,3-bis(hexadecanoyloxy)propyl 2-(trimethylazaniumyl)ethyl phosphate; 1,2-Bis(hexadecanoyl)-sn-glycero-3-phosphocholine; 1,2-Dipalmitoyl-L-lecithin; 1,2-Dipalmitoyl-sn-glycero-3-phosphatidylcholine; 1,2-dipalmitoyl-sn-glycero-3-phosphocholine; 1,2-dipalmitoyl-phosphatidylcholine; 1,2-dipalmitoylphosphatidylcholine; 1,2-dipalmitoylphosphotidylcholine

MetaCyc 1-2-DIPALMITOYLPHOSPHATIDYLCHOLINE; ChEBI 72999

Formed in:
- H2O [inside] + ATP [inside] + 1,2-dihexadecanoyl-sn-glycero-3-phosphocholine [inside] => ADP [inside] + Phosphate [inside] + H+ [inside] + 1,2-dihexadecanoyl-sn-glycero-3-phosphocholine [outside] (rxn18190, EC 3.6.3.1)
- CDPcholine + 1,2-dipalmitoylglycerol <=> CMP + H+ + 1,2-dihexadecanoyl-sn-glycero-3-phosphocholine (rxn37255, EC 2.7.8.2)
- Palmitoyl-CoA + 1-Palmitoylglycerophosphocholine <=> CoA + 1,2-dihexadecanoyl-sn-glycero-3-phosphocholine (rxn46894)
- 2 1-Palmitoylglycerophosphocholine <=> Glycerophosphocholine + 1,2-dihexadecanoyl-sn-glycero-3-phosphocholine (rxn51269)
- 2 2-hexadecanoyl-sn-glycero-3-phosphocholine <=> Glycerophosphocholine + 1,2-dihexadecanoyl-sn-glycero-3-phosphocholine (rxn51275)
- 1,2-dihexadecanoyl-sn-glycero-3-phosphocholine [inside] <=> 1,2-dihexadecanoyl-sn-glycero-3-phosphocholine [outside] (rxn52294)
- 1-Palmitoylglycerophosphocholine + 1-16:0-lysoPE <=> Glycerophosphoethanolamine + 1,2-dihexadecanoyl-sn-glycero-3-phosphocholine (rxn55529)
- 1-Palmitoylglycerophosphocholine + 1'-[1,2-di-(9Z-octadecenoyl)-sn-glycero-3-phospho]-3'-[1-(9Z-octadecenoyl)-2-hexadecanoyl-sn-glycero-3-phospho]-glycerol <=> 1,2-dihexadecanoyl-sn-glycero-3-phosphocholine + 1'-[1,2-di-(9Z-octadecenoyl)-sn-glycero-3-phospho]-3'-[1-(9Z-octadecenoyl)-sn-glycero-3-phospho]-glycerol (rxn56388)
- 1-Palmitoylglycerophosphocholine + 1-16:0-2-18:2-phosphatidylcholine <=> 1,2-dihexadecanoyl-sn-glycero-3-phosphocholine + 2-(9Z,12Z-octadecadienoyl)-sn-glycero-3-phosphocholine (rxn56639)
Consumed in:
- H2O + 1,2-dihexadecanoyl-sn-glycero-3-phosphocholine => H+ + Phosphocholine + 1,2-dipalmitoylglycerol (rxn37010, EC 3.1.4.3)
- H2O + 1,2-dihexadecanoyl-sn-glycero-3-phosphocholine => H+ + Palmitate + 1-Palmitoylglycerophosphocholine (rxn48083)
- H2O + 1,2-dihexadecanoyl-sn-glycero-3-phosphocholine => H+ + Palmitate + 2-hexadecanoyl-sn-glycero-3-phosphocholine (rxn51186)
- 2 H2O + 1,2-dihexadecanoyl-sn-glycero-3-phosphocholine => 2 H+ + 2 Palmitate + Glycerophosphocholine (rxn51288)
- 1,2-dihexadecanoyl-sn-glycero-3-phosphocholine + 1,2-(9Z-octadecenoyl)-sn-glycero-3-phosphoethanolamine <=> H+ + hexadecanoyl-sn-glycero-3-phosphocholine + N-hexadecanoyl-1,2-di-(9Z-octadecenoyl)-sn-glycero-3-phosphoethanolamine (rxn51377)
- 1,2-dihexadecanoyl-sn-glycero-3-phosphocholine + a 2-acyl-sn-glycero-3-phosphocholine <=> CPD-17523 + 2-hexadecanoyl-sn-glycero-3-phosphocholine (rxn51378)
- H2O + 1,2-dihexadecanoyl-sn-glycero-3-phosphocholine <=> H+ + Palmitate + hexadecanoyl-sn-glycero-3-phosphocholine (rxn51382)
- 1,2-dihexadecanoyl-sn-glycero-3-phosphocholine + an N-acylsphing-4-enine <=> Sphingomyelin + 1,2-dipalmitoylglycerol (rxn51706)
- Retinol + 1,2-dihexadecanoyl-sn-glycero-3-phosphocholine <=> Retinol palmitate + hexadecanoyl-sn-glycero-3-phosphocholine (rxn51822)
- H2O + 1,2-dihexadecanoyl-sn-glycero-3-phosphocholine => H+ + Choline + dipalmitoyl phosphatidate (rxn51983)
- 1,2-dihexadecanoyl-sn-glycero-3-phosphocholine + 1,2-(9Z-octadecenoyl)-sn-glycero-3-phosphoethanolamine <=> H+ + 2-hexadecanoyl-sn-glycero-3-phosphocholine + N-hexadecanoyl-1,2-di-(9Z-octadecenoyl)-sn-glycero-3-phosphoethanolamine (rxn52033)
- 1,2-dihexadecanoyl-sn-glycero-3-phosphocholine + 1,2-(9Z-octadecenoyl)-sn-glycero-3-phosphoethanolamine <=> H+ + 1-Palmitoylglycerophosphocholine + N-hexadecanoyl-1,2-di-(9Z-octadecenoyl)-sn-glycero-3-phosphoethanolamine (rxn52034)
- 1,2-dihexadecanoyl-sn-glycero-3-phosphocholine + 1,2-diheptanoyl-sn-glycero-3-phosphocholine <=> 1-hexadecanoyl-2-heptanoyl-sn-glycero-3-phosphocholine + 1-heptanoyl-2-hexadecanoyl-sn-glycero-3-phosphocholine (rxn53712)
- 1,2-dihexadecanoyl-sn-glycero-3-phosphocholine + all-trans-retinol--[retinol-binding protein] <=> Retinol palmitate + 2-hexadecanoyl-sn-glycero-3-phosphocholine + apo--[retinol-binding protein] (rxn54057)
- 1,2-dihexadecanoyl-sn-glycero-3-phosphocholine + 1-(1Z-octadecenyl)-2-(9Z-octadecenoyl)-sn-glycero-3-phosphoethanolamine <=> H+ + 1-(1Z-octadecenoyl)-2-(9Z-octadecenoyl)-sn-glycero-3-phospho-N-hexadecanoyl-ethanolamine + 2-hexadecanoyl-sn-glycero-3-phosphocholine (rxn55494)